Pathway: LPS O-antigen biosynthesis
Organism: Pseudomonas aeruginosa

Class: Bacterial outer membrane biogenesis

Member: UDP-N-acetylglucosamine 4,6-dehydratase (inverting), gene wbjB, UniProt Q9XC61, EC 4.2.1.115
  UDP-N-acetyl-alpha-D-glucosamine => UDP-2-acetamido-2,6-dideoxy-beta-L-arabino-hex-4-ulose + H2O [RHEA:26111] PMID:15778500
  UDP-N-acetyl-alpha-D-glucosamine => UDP-2-acetamido-2,6-dideoxy-alpha-D-xylo-hex-4-ulose + H2O [RHEA:30823] PMID:15778500
  UDP-2-acetamido-2,6-dideoxy-alpha-D-xylo-hex-4-ulose => UDP-2-acetamido-2,6-dideoxy-beta-L-arabino-hex-4-ulose [RHEA:30827] PMID:15778500
  Cofactors: NADP(+)
  Function: Bifunctional enzyme involved in the biosynthesis of the O-antigen component of the lipopolysaccharide (LPS) (PubMed:12464616, PubMed:15778500). It catalyzes the conversion of UDP-N-acetyl-alpha-D-glucosamine to UDP-2-acetamido-2,6-dideoxy-beta-L-arabino-hex-4-ulose (PubMed:15778500). The enzyme catalyzes two sequential reactions: it first mediates the C-4, C-6 dehydration of UDP-N-acetyl-alpha-D-glucosamine, generating the intermediate UDP-2-acetamido-2,6-dideoxy-alpha-D-xylo-hex-4-ulose, and subsequently catalyzes the C-5 epimerization of this intermediate to yield UDP-2-acetamido-2,6-dideoxy-beta-L-arabino-hex-4-ulose (PubMed:15778500).
  Evidence for the pathway: experimental (PMID:12464616, PMID:15778500, PMID:10400585)
Member: UDP-2-acetamido-2,6-beta-L-arabino-hexul-4-ose reductase, gene wbjC, UniProt Q9XC60, EC 1.1.1.367
  UDP-2-acetamido-2,6-dideoxy-beta-L-arabino-hex-4-ulose + NADH + H(+) => UDP-2-acetamido-2,6-dideoxy-beta-L-talose + NAD(+) [RHEA:40159] PMID:12464616, PMID:15778500
  UDP-2-acetamido-2,6-dideoxy-beta-L-arabino-hex-4-ulose + NADPH + H(+) => UDP-2-acetamido-2,6-dideoxy-beta-L-talose + NADP(+) [RHEA:30835] PMID:12464616, PMID:15778500
  UDP-2-acetamido-2,6-dideoxy-beta-L-arabino-hex-4-ulose => UDP-2-acetamido-2,6-dideoxy-beta-L-lyxo-hex-4-ulose [RHEA:30831] PMID:15778500
  Evidence for the pathway: experimental (PMID:12464616, PMID:15778500, PMID:10400585)
Member: UDP-N-acetyl-L-fucosamine synthase, gene wbjD, UniProt Q9XC59, EC 5.1.3.28
  UDP-2-acetamido-2,6-dideoxy-beta-L-talose => UDP-N-acetyl-beta-L-fucosamine [RHEA:30839] PMID:12464616, PMID:15778500
  Evidence for the pathway: experimental (PMID:12464616, PMID:15778500, PMID:10400585)
Member: Probable glycosyltransferase WbjE, gene wbjE, UniProt Q8KIU8, EC 2.4.-.-
Member: UDP-N-acetyl-D-glucosamine 6-dehydrogenase, gene wbpO, UniProt Q9RHD7, EC 1.1.1.136
  UDP-N-acetyl-alpha-D-glucosamine + 2 NAD(+) + H2O => UDP-2-acetamido-2-deoxy-alpha-D-glucuronate + 2 NADH + 3 H(+) [RHEA:13325] PMID:18065759
  Regulation: Requires either potassium or ammonium-containing salts for activity.
  Evidence for the pathway: experimental (PMID:10627048, PMID:10931835, PMID:18065759)
Member: UDP-N-acetyl-alpha-D-glucosaminouronate 4-epimerase, gene wbpP, UniProt Q8KN66, EC 5.1.3.45, 5.1.3.7
  UDP-2-acetamido-2-deoxy-alpha-D-glucuronate => UDP-2-acetamido-2-deoxy-alpha-D-galacturonate [RHEA:81511] PMID:18065759
  UDP-N-acetyl-alpha-D-glucosamine = UDP-N-acetyl-alpha-D-galactosamine [RHEA:20517] PMID:10747995, PMID:15016816, PMID:15752069
  Cofactors: NAD(+)
  Evidence for the pathway: experimental (PMID:10627048, PMID:18065759)
Member: UDP-N-acetyl-alpha-D-quinovosamine dehydrogenase, gene wbpV, UniProt Q9RHC9, EC 1.1.1.426
  UDP-2-acetamido-2,6-dideoxy-alpha-D-xylo-hex-4-ulose + NADH + H(+) => UDP-N-acetyl-alpha-D-quinovosamine + NAD(+) [RHEA:68556] PMID:24817117
  UDP-2-acetamido-2,6-dideoxy-alpha-D-xylo-hex-4-ulose + NADPH + H(+) => UDP-N-acetyl-alpha-D-quinovosamine + NADP(+) [RHEA:68552] PMID:24817117
  Evidence for the pathway: experimental (PMID:10627048)
